A biochemical reaction

## Equation
Benzene + Oxygen + NADH + H+ <=> Phenol + NAD+ + H2O

## Compounds
* H2O (C00001, H2O)
* NAD+ (C00003, C21H28N7O14P2)
* NADH (C00004, C21H29N7O14P2)
* Oxygen (C00007, O2)
* H+ (C00080, H)
* Phenol (C00146, C6H6O)
* Benzene (C01407, C6H6)

## Substrate-product pairs
* NAD+ / NADH (RC00001)
* Phenol / Benzene (RC00490)

## Pathways
* Chlorocyclohexane and chlorobenzene degradation (map00361)
* Benzoate degradation (map00362)
* Metabolic pathways (map01100)
* Microbial metabolism in diverse environments (map01120)
* Degradation of aromatic compounds (map01220)

## Modules
* Benzene degradation, benzene => catechol (M00548)

Name of this reaction: benzene,NADH:oxygen oxidoreductase
KEGG reaction R10042

## Enzymes
* phenol 2-monooxygenase (NADH) (EC 1.14.13.244)

## Orthologs
* phenol/toluene 2-monooxygenase (NADH) P3/A3 (dmpN, poxD, K16242)
* phenol/toluene 2-monooxygenase (NADH) P1/A1 (dmpL, poxB, K16243)
* phenol/toluene 2-monooxygenase (NADH) P2/A2 (dmpM, poxC, K16244)
* phenol/toluene 2-monooxygenase (NADH) P4/A4 (dmpO, poxE, K16245)
* phenol/toluene 2-monooxygenase (NADH) P5/A5 (dmpP, poxF, K16246)
* phenol/toluene 2-monooxygenase (NADH) P0/A0 (dmpK, poxA, K16249)
